Curated chemical-gene interactions, Comparative Toxicogenomics Database
Organism: Homo sapiens

The compound results in increased secretion of protein:
- SOD1 (PMID 24038040)

Compound: 3-hydroxyacetanilide (MeSH C026137)
